SBML model, repository sybila/biodivine-boolean-models: Cell Cycle Transcription by Coupled CDK and Network Oscillators

Publication: PMID 18463633

A significant fraction of the Saccharomyces cerevisiae genome is transcribed periodically during the cell division cycle, indicating that properly timed gene expression is important for regulating cell-cycle events. Genomic analyses of the localization and expression dynamics of transcription factors suggest that a network of sequentially expressed transcription factors could control the temporal programme of transcription during the cell cycle3. However, directed studies interrogating small numbers of genes indicate that their periodic transcription is governed by the activity of cyclin-dependent kinases (CDKs)4. To determine the extent to which the global cell-cycle transcription programme is controlled by cyclin–CDK complexes, we examined genome-wide transcription dynamics in budding yeast mutant cells that do not express S-phase and mitotic cyclins. Here we show that a significant fraction of periodic genes are aberrantly expressed in the cyclin mutant. Although cells lacking cyclins are blocked at the G1/S border, nearly 70% of periodic genes continued to be expressed periodically and on schedule. Our findings reveal that although CDKs have a function in the regulation of cell-cycle transcription, they are not solely responsible for establishing the global periodic transcription programme. We propose that periodic transcription is an emergent property of a transcription factor network that can function as a cell-cycle oscillator independently of, and in tandem with, the CDK oscillator.

Compartments: cytosol

Species
- SWI5: symbol S_1; initial 0; levels 0-1. Transcriptional factor SWI5 (Saccharomyces cerevisiae) UniProt ID: P08153
- CLN3: symbol S_2; initial 0; levels 0-1. G1/S-specific cyclin CLN3 (Saccharomyces cerevisiae)
- YOX1: symbol S_3; initial 0; levels 0-1. Homeobox protein YOX1 UniProt ID: P34161 Gene Name: YOX1 Gene ID: 854981
- SBF: symbol S_4; initial 0; levels 0-1. SBF is a heterodimer of Swi4 and Swi6. Regulatory protein SWI4 (Saccharomyces cerevisiae),
- ACE2: symbol S_5; initial 0; levels 0-1. AngiotensinI-converting enzyme 2 (ACE 2)
- HCM1: symbol S_6; initial 0; levels 0-1. Forkhead transcription factor HCM1
- YHP1: symbol S_7; initial 0; levels 0-1. Homeobox protein Yhp1p [
- SFF: symbol S_8; initial 0; levels 0-1. Represents the yeast cell cycle transcription factor: Swi Five Factor [1]. Transcript factor complex including: Fkh2 and Ndd1 [2] Nuclear division defective protein 1 Uniprot AccessionID: Q08887 Fork head protein homolog 2 UniProt AccessionID: P4
- MBF: symbol S_9; initial 0; levels 0-1. MBF is a heterodimer of Mbpl and Swi6 [1]: Transcription factor MBP1 (Saccharomyces cerevisiae

Logical rules
- SWI5: level 1 if S_8 = 1; otherwise 0
   inputs: SFF (activates)
   SFF activates SWI5 [1].
- CLN3: level 1 if S_1 = 1 and S_5 = 1 and not (S_3 = 1 or S_7 = 1); otherwise 0
   inputs: SWI5 (activates), ACE2 (activates), YHP1 (inhibits), YOX1 (inhibits)
   ACE2 activates CLN3 [1, 2]. SWI5 activates CLN3 [1, 3]. YHP1 inhibits CLN3
- YOX1: level 1 if S_9 = 1 and S_4 = 1; otherwise 0
   inputs: SBF (activates), MBF (activates)
   MBF activates YOX1 [1, 2, 3, 4, 5]. SBF activates YOX1 [1].
- SBF: level 1 if S_9 = 1 and not (S_7 = 1 or S_3 = 1) or S_2 = 1 and not (S_7 = 1 or S_3 = 1); otherwise 0
   inputs: YHP1 (inhibits), CLN3 (activates), MBF (activates), YOX1 (inhibits)
   MBF activates SBF [1]. CLN3 activates SBF [1, 2, 3]. YHP1 inhibits SBF [1].
- ACE2: level 1 if S_8 = 1; otherwise 0
   inputs: SFF (activates)
   SFF activates ACE2 [1]
- HCM1: level 1 if S_9 = 1 and S_4 = 1; otherwise 0
   inputs: SBF (activates), MBF (activates)
   MBF activates HCM1 [1]. SBF activates HCM1 [1]
- YHP1: level 1 if S_4 = 1 or S_9 = 1; otherwise 0
   inputs: SBF (activates), MBF (activates)
   SBF activates YHP1 [1]. MBF activates YHP1 [1, 2, 3, 4, 5].
- SFF: level 1 if S_4 = 1 and S_6 = 1; otherwise 0
   inputs: SBF (activates), HCM1 (activates)
   HCM1 activates SFF [1]. SBF activates SFF [1].
- MBF: level 1 if S_2 = 1; otherwise 0
   inputs: CLN3 (activates)
   MBF is positively regulated by CLN3 [1, 2, 3].